Pathway figure: A model for the function of GCN2, ATF4, ASNS and Asn in conferring tumour cell protection from microenvironment stress
Paper: The GCN2-ATF4 pathway is critical for tumour cell survival and proliferation in response to nutrient deprivation. Jiangbin Ye, et al. EMBO J. 2010 Jun 16;29(12):2082-2096. PMC2892366, F10
Possible Homo sapiens genes, matched automatically to the figure's text: EIF2A, ATF4, ASNS, SLC1A4
Possible Mus musculus genes, matched automatically to the figure's text: Eif2a, Atf4, Asns, Slc1a4

Caption: A model for the function of GCN2, ATF4, ASNS and Asn in conferring tumour cell protection from microenvironment stress. Blue arrows indicate signalling primarily in response nutrient deprivation stress and green arrows indicate signalling primarily from hypoxic stress. Common pathways are indicated by black arrows. ATF4 likely has additional functions in response to hypoxia that are not depicted here.
